MetaCyc pathway: superpathway of coenzyme A biosynthesis I (bacteria)

11 reactions in ModelSEED biochemistry, ordered through shared intermediates.

1. rxn00346 | L-aspartate 1-carboxy-lyase (beta-alanine-forming) | L-Aspartate + H+ => CO2 + beta-Alanine | EC 4.1.1.11, 4.1.1.15; dG'0 -3.1 +/- 0.9 kcal/mol (Group contribution)
2. rxn01791 | (R)-Pantoate:beta-alanine ligase (AMP-forming) | ATP + beta-Alanine + Pantoate <=> PPi + AMP + H+ + PAN | EC 6.3.2.1; dG'0 -10.1 +/- 0.3 kcal/mol (eQuilibrator)
3. rxn12510 | ATP:pantothenate 4'-phosphotransferase | ATP + PAN <=> ADP + H+ + 4-phosphopantothenate | EC 2.7.1.33
4. rxn09177 | (R)-4'-Phosphopantothenate:L-cysteine ligase | CTP + L-Cysteine + 4-phosphopantothenate => PPi + CMP + H+ + (R)-4'-Phosphopantothenoyl-L-cysteine | EC 6.3.2.5
5. rxn02341 | N-[(R)-4'-Phosphopantothenoyl]-L-cysteine carboxy-lyase | H+ + (R)-4'-Phosphopantothenoyl-L-cysteine => CO2 + Phosphopantetheine | EC 4.1.1.36
6. rxn02175 | ATP:pantetheine-4'-phosphate adenylyltransferase | ATP + H+ + Phosphopantetheine <=> PPi + Dephospho-CoA | EC 2.7.7.3
7. rxn00100 | ATP:dephospho-CoA 3'-phosphotransferase | ATP + Dephospho-CoA <=> ADP + CoA + H+ | EC 2.7.1.24; dG'0 -0.3 +/- 0.0 kcal/mol (openTECR)
8. rxn00912 | 5,10-Methylenetetrahydrofolate:3-methyl-2-oxobutanoate hydroxymethyltransferase | H2O + 3-Methyl-2-oxobutanoate + 5-10-Methylenetetrahydrofolate <=> Tetrahydrofolate + 2-Dehydropantoate | EC 2.1.2.11
9. rxn01790 | (R)-Pantoate:NADP+ 2-oxidoreductase | NADP + Pantoate <=> NADPH + H+ + 2-Dehydropantoate | EC 1.1.1.169; dG'0 3.9 +/- 0.0 kcal/mol (openTECR)
10. rxn42076 | type III pantothenate kinase | ADP + H+ => ATP + PAN | EC 2.7.1.33
11. rxn46788 | unnamed reaction | H2O + 3-Methyl-2-oxobutanoate + METHYLENE-THF-GLU-N <=> 2-Dehydropantoate + THF-GLU-N

Classes: Coenzyme A Biosynthesis; Vitamin Biosynthesis; Cofactor, Prosthetic Group, Electron Carrier, and Vitamin Biosynthesis

Contains: β-alanine biosynthesis III; coenzyme A biosynthesis I (prokaryotic); phosphopantothenate biosynthesis I